PTBP1: pathway-derived functional interactions
Reactome functional interaction network. Organism: Homo sapiens.

PTBP1 acts on [catalysis, same complex, shared input] ACIN1, AQR, BCAS2, BUD13, BUD31, C9ORF78, CACTIN, CASC3, CCAR1, CCDC12, CDC40, CDC5L, CHERP, CRNKL1, CTNNBL1, CWC15, CWC22, CWC25, CWC27, DDX41, DDX42, DDX46, DHX16, DHX35, DHX38, DHX8, DNAJC8, EIF4A3, FAM32A, FAM50A, GPATCH1, GPKOW, HSPA8, ISY1, LENG1, MAGOH, MAGOHB, MFAP1, NKAP, NSRP1, PHF5A, PLRG1, PNN, PPIE, PPIG, PPIL1, PPIL2, PPIL3, PPIL4, PPP1R8, PPWD1, PRCC, PRKRIP1, PRPF18, PRPF19, PRPF38A, PUF60, RBM17, RBM22, RBM5, RBM8A, RBMX2, RNF113A, RNPS1, SAP18, SDE2, SF3A1, SF3A2, SF3A3, SF3B1, SF3B2, SF3B3, SF3B4, SF3B5, SF3B6, SLU7, SMNDC1, SNIP1, SNRPA1, SNRPB2, SNRPN, SNW1, STEEP1, SYF2, TCERG1, U2SURP, UBL5, UPF3B, WBP4, WDR70, XAB2, YJU2, ZMAT2, ZNF830.
PTBP1 acts on [catalysis, shared input] CWF19L2, GCFC2, TFIP11.
PTBP1 acts on and is acted on by [catalysis, same complex, shared input] DHX15, PQBP1, SNRPB, SNRPD1, SNRPD2, SNRPD3, SNRPE, SNRPF, SNRPG, WBP11.
PTBP1 is acted on by [activation] CASP1, CASP10, CASP3, CASP5, CASP6, CASP7, CASPASE-9C.
PTBP1 is acted on by [expression control] E2F4, FOS, MAX, MYC, USF1, YY1.
PTBP1 is functionally linked, without direction, to [activation, inhibition, same complex, shared input] GTF2F1, GTF2F2, NCBP1, NCBP2, POLR2A, POLR2B, POLR2C, POLR2D, POLR2E, POLR2F, POLR2G, POLR2H, POLR2I, POLR2J, POLR2K, POLR2L.
PTBP1 is functionally linked, without direction, to [activation, inhibition, same complex] HNRNPF, HNRNPH1, HNRNPM.
PTBP1 is functionally linked, without direction, to [activation, inhibition] ESRP1, ESRP2, RBFOX2, TIA1, TIAL1.
PTBP1 is functionally linked, without direction, to [same complex, shared input] AAG1, ALYREF, DDX23, DDX39B, DDX5, DHX9, EFTUD2, EIF3A, EIF4A1, EIF4E, HNRNPA1, HTATSF1, IK, LSM2, LSM3, LSM4, LSM5, LSM6, LSM7, LSM8, LUC7L3, MTREX, PPIH, PRP4K, PRPF3, PRPF31, PRPF4, PRPF40A, PRPF6, PRPF8, RBM25, RBM39, RBM42, RBM7, SART1, SF1, SMU1, SNRNP200, SNRNP27, SNRNP40, SNRNP70, SNRPA, SNRPC, SNU13, SRRM1, SRRM2, SRRT, SUGP1, TXNL4A, U2AF1, U2AF1L4, U2AF2, USP39.
PTBP1 is functionally linked, without direction, to [same complex] CD2BP2, CLP1, CPSF1, CPSF2, CPSF3, CPSF4, CPSF6, CPSF7, CSTF1, CSTF2, CSTF2T, CSTF3, ELAVL1, ELAVL2, FIP1L1, FUS, HNRNPA0, HNRNPA2B1, HNRNPA3, HNRNPC, HNRNPD, HNRNPH2, HNRNPK, HNRNPL, HNRNPR, HNRNPU, HNRNPUL1, NUDT21, PABPN1, PAPOLA, PCBP1, PCBP2, PCF11, RBMX, SRSF1, SRSF11, SRSF2, SRSF3, SRSF4, SRSF5, SRSF6, SRSF7, SRSF9, SYMPK, WDR33, YBX1.
PTBP1 is functionally linked, without direction, to [same reaction] CASP2.